NOD2 signaling in response to muramyl dipeptide (MDP) leading to NF-kappa-B and MAPK kinase activation (Human)
Organism: Homo sapiens
Type: Gene Ontology causal activity model
Gene products: IKBKB, IKBKG, MAP2K6, MAP3K7, MAPK11, MAPK14, NAGK, NFKB1, NFKBIA, NOD2, RELA, RIPK2, RNF31, TAB2, TAB3, XIAP

Steps, upstream to downstream:
1. muramyl dipeptide kinase activity, enabled by NAGK [direct assay: PMID 36002575]
   input: muramyl dipeptide [PMID 36002575]
   part of: response to muramyl dipeptide (part of defense response to bacterium) [PMID 36002575]
   provides input for step 2 (NOD2 pattern recognition receptor activity) [direct assay: PMID 36002575]

2. pattern recognition receptor activity, enabled by NOD2 [direct assay: PMID 17355968]
   input: RIPK2 [PMID 17355968]
   occurs in: plasma membrane [PMID 17355968]
   part of: response to muramyl dipeptide (part of nucleotide-binding oligomerization domain containing 2 signaling pathway (part of defense response to bacterium)) [PMID 17355968]
   provides input for step 3 (XIAP ubiquitin protein ligase activity) [direct assay: PMID 17355968]

3. ubiquitin protein ligase activity, enabled by XIAP [direct assay: PMID 29452636]
   input: RIPK2 [PMID 29452636]
   occurs in: cytoplasm [PMID 15665297]
   part of: protein K63-linked ubiquitination (part of nucleotide-binding oligomerization domain containing 2 signaling pathway (part of defense response to bacterium)) [PMID 29452636]
   directly positively regulates (+) step 4 (RIPK2 signaling adaptor activity) [direct assay: PMID 29452636]
   provides input for step 6 (TAB2 K63-linked polyubiquitin modification-dependent protein binding) [direct assay: PMID 29452636]; step 5 (TAB3 K63-linked polyubiquitin modification-dependent protein binding) [direct assay: PMID 29452636]

4. signaling adaptor activity, enabled by RIPK2 [direct assay: PMID 29452636]
   occurs in: plasma membrane [PMID 17355968]
   part of: nucleotide-binding oligomerization domain containing 2 signaling pathway (part of defense response to bacterium) [PMID 29452636]
   directly positively regulates (+) step 12 (RNF31 ubiquitin-protein transferase activity) [direct assay: PMID 29452636]; step 6 (TAB2 K63-linked polyubiquitin modification-dependent protein binding) [direct assay: PMID 29452636]; step 5 (TAB3 K63-linked polyubiquitin modification-dependent protein binding) [direct assay: PMID 29452636]

5. K63-linked polyubiquitin modification-dependent protein binding, enabled by TAB3 [direct assay: PMID 15327770, PMID 22158122]
   input: RIPK2 [PMID 18079694]
   part of: positive regulation of canonical NF-kappaB signal transduction (part of defense response to bacterium) [PMID 18079694]
   directly positively regulates (+) step 11 (MAP3K7 protein serine/threonine kinase activity) [direct assay: PMID 15327770, PMID 22158122]; step 7 (MAP3K7 MAP kinase kinase kinase activity) [direct assay: PMID 15327770, PMID 22158122]

6. K63-linked polyubiquitin modification-dependent protein binding, enabled by TAB2 [direct assay: PMID 15327770]
   input: RIPK2 [PMID 18079694]
   part of: positive regulation of canonical NF-kappaB signal transduction (part of defense response to bacterium) [PMID 15327770]
   directly positively regulates (+) step 11 (MAP3K7 protein serine/threonine kinase activity) [direct assay: PMID 15327770]; step 7 (MAP3K7 MAP kinase kinase kinase activity) [direct assay: PMID 15327770, PMID 19935683]

7. MAP kinase kinase kinase activity, enabled by MAP3K7 [direct assay: PMID 11460167]
   input: MAP2K6 [PMID 11460167]
   occurs in: cytosol [PMID 12242293]
   part of: p38MAPK cascade [PMID 11460167]
   directly positively regulates (+) step 8 (MAP2K6 MAP kinase kinase activity) [direct assay: PMID 11460167]

8. MAP kinase kinase activity, enabled by MAP2K6 [direct assay: PMID 11460167]
   input: MAPK11 [PMID 8663524]; MAPK14 [PMID 11010976]
   occurs in: cytosol [PMID 9768359]
   part of: p38MAPK cascade [PMID 11460167]
   directly positively regulates (+) step 10 (MAPK11 MAP kinase activity) [direct assay: PMID 11460167]; step 9 (MAPK14 MAP kinase activity) [direct assay: PMID 11460167]

9. MAP kinase activity, enabled by MAPK14 [direct assay: PMID 10330143, PMID 20932473, PMID 7997261]
   occurs in: cytosol [PMID 7535770]
   part of: p38MAPK cascade [PMID 10330143]

10. MAP kinase activity, enabled by MAPK11 [direct assay: PMID 10330143, PMID 8663524]
   occurs in: cytosol
   part of: p38MAPK cascade [PMID 10330143]

11. protein serine/threonine kinase activity, enabled by MAP3K7 [direct assay: PMID 11460167]
   input: IKBKB [PMID 11460167]
   part of: positive regulation of canonical NF-kappaB signal transduction (part of defense response to bacterium) [PMID 11460167]
   directly positively regulates (+) step 14 (IKBKB IkappaB kinase activity) [direct assay: PMID 11460167]

12. ubiquitin-protein transferase activity, enabled by RNF31 [direct assay: PMID 23806334]
   input: RIPK2 [PMID 23806334]
   occurs in: cytosol
   part of: protein linear polyubiquitination (part of positive regulation of canonical NF-kappaB signal transduction (part of defense response to bacterium)) [PMID 23806334]
   provides input for step 13 (IKBKG polyubiquitin modification-dependent protein binding) [direct assay: PMID 23806334]

13. polyubiquitin modification-dependent protein binding, enabled by IKBKG [direct assay: PMID 27777308]
   input: RIPK2 [PMID 23806334]
   occurs in: cytoplasm [PMID 11113112, PMID 14651848]
   part of: positive regulation of canonical NF-kappaB signal transduction (part of defense response to bacterium) [PMID 27777308]
   directly positively regulates (+) step 14 (IKBKB IkappaB kinase activity) [direct assay: PMID 27777308]

14. IkappaB kinase activity, enabled by IKBKB [direct assay: PMID 9346484]
   input: NFKBIA [PMID 9346484]
   occurs in: cytoplasm [PMID 9804806]
   part of: positive regulation of canonical NF-kappaB signal transduction [PMID 9346484]
   indirectly negatively regulates (-) step 15 (NFKBIA protein sequestering activity) [direct assay: PMID 9346484]

15. protein sequestering activity, enabled by NFKBIA [direct assay: PMID 1493333]
   input: RELA [PMID 1493333]; NFKB1 [PMID 1493333]
   occurs in: cytoplasm [PMID 1493333]
   part of: negative regulation of canonical NF-kappaB signal transduction [PMID 25038658]
   directly negatively regulates (-) step 17 (NFKB1 DNA-binding transcription factor activity) [direct assay: PMID 1493333]; step 16 (RELA DNA-binding transcription factor activity) [direct assay: PMID 1493333]

16. DNA-binding transcription factor activity, enabled by RELA [direct assay: PMID 12048232]
   occurs in: chromatin [PMID 8413223]
   part of: canonical NF-kappaB signal transduction [PMID 1406630]

17. DNA-binding transcription factor activity, enabled by NFKB1 [direct assay: PMID 17426251]
   occurs in: chromatin [PMID 8413223]
   part of: canonical NF-kappaB signal transduction [PMID 34721373]